# The Kinase/Phosphatase/Cyclic-GMP Synthase/Cyclic di-GMP Hydrolase (KPSH) Family (TC 9.B.34)

Transporter Classification Database family. Class 9: Incompletely Characterized Transport Systems; subclass 9.B: Putative transport proteins. Superfamily: BART Superfamily.

The KPSH family, is a heterogeneous group of multidomain proteins, each exhibiting a different set of domain combinations, suggesting differing catalytic and regulatory functions. Catalytic domains in these proteins include kinases, phosphatases, cyclic di-GMP synthetases and cyclic di-GMP hydrolases (KPSH). None of the members of the KPSH family have been functionally characterized, but the sequence similarity with characterized proteins and protein domains allowed functional predictions with a high degree of confidence (Mansour et al., 2007). The N-terminal 'transporter' domain has not been shown to have transport activity.